Organism: Bacillus subtilis 168
Source: DBTBS 4.1
Positions: relative to the transcription start

Repressed targets (1):
Operon yqaF-yqaN
  - yqaF, putative transcriptional regulator; skin element: sigA promoter, site TTGGTAACAAAACGATACTTT at -107:-88, Kimura T, et al (2010): GS; SigA promoter, site AATGTAACGAATCGATACTAT at -67:-48, Kimura T, et al (2010): GS; SigA promoter, site TAAGTAACGAAACGTTACATT at -43:-22, Kimura T, et al (2010): GS

Regulon: YqaE regulon
None
